Regulated entity: DHFR
Type: protein
Organism: Homo sapiens
Identifier: P00374
Protein name: Dihydrofolate reductase

Curated causal relations that act on it:
1. E2F1 (Transcription factor E2F1) increases the expression of DHFR by transcriptional regulation (indirect).
  Evidence (PMID 14618416; Homo sapiens, HEP-3B cell): To assess transactivating activity of E2F1/DP-1, we also analyzed expression of ten putative transcriptional targets of this complex in HCCs. Expression levels of TFDP1 and E2F1 correlated with those of seven transcriptional targets ( TYMS, DHFR, PCNA, RRM1, CCNE1, CDC2, and MYBL2) that play important roles in the G1/S transition, and down-regulation of TFDP1 inhibited growth of Hep3B cells.
2. TFDP1 (Transcription factor Dp-1) increases the expression of DHFR by transcriptional regulation (indirect).
  Evidence (PMID 14618416; Homo sapiens, HEP-3B cell): To assess transactivating activity of E2F1/DP-1, we also analyzed expression of ten putative transcriptional targets of this complex in HCCs. Expression levels of TFDP1 and E2F1 correlated with those of seven transcriptional targets ( TYMS, DHFR, PCNA, RRM1, CCNE1, CDC2, and MYBL2) that play important roles in the G1/S transition, and down-regulation of TFDP1 inhibited growth of Hep3B cells.
3. methotrexate (chemical) down-regulates the activity of DHFR by chemical inhibition.
  Evidence (PMID 23581023; Homo sapiens, cancer stem cell): Methotrexate, a structural analogue of folic acid, is one of the most frequently used chemotherapeutics, especially in haematological malignancies, various solid tumours and also inflammatory disorders. Methotrexate interferes with folate metabolism, mainly by inhibition of dihydrofolate reductase, resulting in the suppression of purine and pyrimidine precursor synthesis.
4. pemetrexed (chemical) down-regulates DHFR by chemical inhibition.
  Evidence (Other; Homo sapiens; Selleck)
5. pemetrexed disodium (chemical) down-regulates the activity of DHFR by chemical inhibition.
  Evidence (PMID 14596699; Homo sapiens, non-small cell lung cancer cell): Thymidylate synthase, the primary target of pemetrexed,9 is a fo-late-dependent enzyme that catalyzes the transformation of deoxyuri-dine monophosphate to deoxythymidine monophosphate. Inhibi-tion of TS results in decreased levels of thymidine, which is necessary for DNA synthesis. In addition to TS, pemetrexed inhibits DHFR, aminoimidazole carboxamide ribonucleotide formyltransferase (AICARFT), and glycinamide ribonucleotide formyltransferase (GARFT).
6. pralatrexate (chemical) down-regulates the activity of DHFR by chemical inhibition.
  Evidence (PMID 19221750; Homo sapiens, NCI-H460 cell): This study reports a head-to-head comparison of in vitro and in vivo activities of three antifolates: pralatrexate, methotrexate, and pemetrexed. A clear difference was demonstrated among the antifolates in regulation of enzymatic activity. Pralatrexate demonstrated a unique activity profile relative to methotrexate and pemetrexed
  Evidence (PMID 23409799; Homo sapiens): Pralatrexate is a small molecule with a chemical formula C23H23N7O5 and a molecular weight of 477.48 g/mol (Box 1). It competitively inhibits dihydrofolate reductase (DHFR) and thymidylate synthase.
7. trimetrexate (chemical) down-regulates the activity of DHFR by chemical inhibition.
  Evidence (PMID 7981057; Homo sapiens): We examined the cytotoxicity and biochemical effects of the lipophilic antifol trimetrexate (TMQ) in two human colon carcinoma cell lines, SNU-C4 and NCI-H630, with different inherent sensitivity to TMQ. Dihydrofolate reductase (DHFR) and thymidylate synthase were quantitatively and qualitatively similar in both lines. During drug exposure, DHFR catalytic activity was inhibited by > or = 85% in both cell lines